CysL - Bacillales
Bacillales, RegPrecise 3

Biological process: Sulfite reduction
Effector: Sulfate; Sulfite; Thiosulfate
Regulator family: LysR
Regulator type: Transcription factor
Regulation mode: repressor (activator)
Genomes: Oceanobacillus iheyensis HTE831 (11 genes); Bacillus subtilis subsp. subtilis str. 168 (3 genes); Geobacillus kaustophilus HTA426 (3 genes); Bacillus halodurans C-125 (3 genes); Bacillus licheniformis DSM 13 (3 genes); Bacillus pumilus SAFR-032 (3 genes); Bacillus amyloliquefaciens FZB42 (3 genes); Anoxybacillus flavithermus WK1 (4 genes)
Most common sites: ATTTATTTTACTAAT, ATTAGTAAAATAAAT, ATTAGTAAAATATAT, ATTATATATTTTACT, ATTTATTTTATCAAT, ATGAATTATATTCAT

Regulated gene orthologs, most conserved first:
- cysJ (Sulfite reductase [NADPH] flavoprotein alpha-component (EC 1.8.1.2)): 7 of 8 genomes (OB1653, BSU33440, GK1409, BLi01302, BPUM_1777, RBAM_030610, Aflv_1597)
- cysI (Sulfite reductase [NADPH] hemoprotein beta-component (EC 1.8.1.2)): 7 of 8 genomes (OB1654, BSU33430, GK1410, BLi01303, BPUM_1778, RBAM_030600, Aflv_1596)
- cysL (Transcriptional regulator for sulfite reductase, LysR family): 7 of 8 genomes (OB3407, BSU37650, GK1408, BLi01300, BPUM_3611, RBAM_034830, Aflv_1598)
- yjjA (Uroporphyrinogen-III synthase (EC 4.2.1.75)): 2 of 8 genomes (OB1658, Aflv_1473)
- sat (Sulfate adenylyltransferase, dissimilatory-type (EC 2.7.7.4)): 2 of 8 genomes (OB1659, BH3386)
- cysC (Adenylylsulfate kinase (EC 2.7.1.25)): 2 of 8 genomes (OB1661, BH3385)
- cysH (Phosphoadenylyl-sulfate reductase [thioredoxin] (EC 1.8.4.8) / Adenylyl-sulfate reductase [thioredoxin] (EC 1.8.4.10)): 1 of 8 genomes (OB1652)
- ylnD (Uroporphyrinogen-III methyltransferase (EC 2.1.1.107)): 1 of 8 genomes (OB1655)
- sirB (Sirohydrochlorin ferrochelatase (EC 4.99.1.4)): 1 of 8 genomes (OB1656)
- sirC (Precorrin-2 dehydrogenase): 1 of 8 genomes (OB1657)
- BH3384 (Sodium/sulfate symporter): 1 of 8 genomes (BH3384)
